KCNQ4 (Homo sapiens): relations recorded in Comparative Toxicogenomics Database

KCNQ4 is affected by 17beta-estradiol [PMID 31614463]; Aflatoxin B2 alpha [PMID 30157460]; Arsenic [PMID 25304211]; S-(1,2-dichlorovinyl)-L-cysteine [PMID 35811015]; Vanadium [PMID 19000753]; acrylamide [PMID 16904708]; aflatoxin B1 [PMID 30157460]; all-trans-retinoic acid [PMID 21934132]; amphotericin B [PMID 20849824]; aristolochic acid A [PMID 33212167]; benzo[a]pyrene [PMID 27901495, 30157460]; cisplatin [PMID 20849824]; cyclophosphamide [PMID 20849824]; ezogabine [PMID 16904708, 21782781]; lipopolysaccharide [PMID 35811015]; rotenone [PMID 29955902]; sunitinib [PMID 31533062]; trichostatin A [PMID 24935251]; valproic acid [PMID 24935251, 29154799].